Possible Mus musculus genes, matched automatically to the figure's text: gp, gs, Gs

Caption: cAMP signaling pathway in the regulation of glucose homeostasis in pancreatic β cells (a) and hepatocytes (b). Adcy: adenylyl cyclase; ATP: adenosine triphosphate; Epac: exchange proteins directly activated by cAMP; CREB: cAMP-response element binding protein; G6pase: glucose-6-phosphatase; PDE: phosphodiesterase; PEPCK: phosphoenolpyruvate carboxykinase; PKA: protein kinase A; MPC: mitochondrial pyruvate carrier.
Paper: Dietary Bioactive Ingredients Modulating the cAMP Signaling in Diabetes Treatment. Yanan Wang, et al. Nutrients. 2021 Sep;13(9):3038. PMC8467569, F3
Pathway figure: Dietary Bioactive Ingredients Modulating the cAMP Signaling in Diabetes Treatment
